Curated chemical-gene interactions, Comparative Toxicogenomics Database
Organism: organism not stated

The compound affects the localization of protein mutant form:
- ATP7A (PMID 12221109)
- SLC4A1 (PMID 23460825)

The compound results in increased expression of protein mutant form:
- ABCC1 (PMID 22232552)

Interactions in context:
- the compound affects the metabolism of and affects the localization of ABCB1 protein mutant form (PMID 22184139)
- AQP3 protein results in increased transport of the compound (PMID 9514918)
- AQP7 protein results in increased transport of the compound (PMID 9514918)

Compound: Glycerol (MeSH D005990)
